MNXR95583: AGPAT1 16 0 18 1

Reaction: (9Z)-octadecenoyl-CoA + Alpha hs 16 0 = Phosphatidic acid (homo sapiens, C16:0, C18:1) + CoA
Not balanced or not checked.
Compounds:
- (9Z)-octadecenoyl-CoA (MNXM1364155; chebi:57387), C39H64N7O17P3S, charge -4, SMILES CCCCCCCC/C=C\CCCCCCCC(=O)SCCNC(=O)CCNC(=O)[C@H](O)C(C)(C)COP(=O)([O-])OP(=O)([O-])OC[C@H]1O[C@@H](N2C=NC3=C2N=CN=C3N)[C@H](O)[C@@H]1OP(=O)([O-])[O-]
- Alpha hs 16 0 (MNXM146361; biggM:alpha_hs_16_0)
- Phosphatidic acid (homo sapiens, C16:0, C18:1) (MNXM146429; biggM:pa_hs_16_0_18_1)
- CoA (MNXM727276; chebi:57287), C21H32N7O16P3S, charge -4, SMILES CC(C)(COP(=O)([O-])OP(=O)([O-])OC[C@H]1O[C@@H](N2C=NC3=C2N=CN=C3N)[C@H](O)[C@@H]1OP(=O)([O-])[O-])[C@@H](O)C(=O)NCCC(=O)NCCS

The same reaction in each source database:
- BiGG AGPAT1_16_0_18_1 (AGPAT1 16 0 18 1): Coenzyme A + Phosphatidic acid (homo sapiens, C16:0, C18:1) = Octadecenoyl-CoA (n-C18:1CoA) + Alpha hs 16 0[c]
